# pre-mRNA-splicing factor RBM22/SLT11
KEGG ortholog K12872
Symbol: RBM22, SLT11

Pathways
* Spliceosome (map03040)

Functional classification
* KEGG Orthology (KO) > Brite Hierarchies > Protein families: genetic information processing > Spliceosome
* Spliceosome > Complex B > Other components > Prp19-related factors
* Spliceosome > Complex C > Other components > Prp19-related factors

Genes in model organisms
* Homo sapiens (human): RBM22
* Mus musculus (house mouse): Rbm22
* Drosophila melanogaster (fruit fly): CG14641
* Saccharomyces cerevisiae (budding yeast): ECM2
* Arabidopsis thaliana (thale cress): MAC5A, MAC5B
* Rattus norvegicus (rat): Rbm22
* Danio rerio (zebrafish): rbm22
* Schizosaccharomyces pombe (fission yeast): cwf5
* Oryza sativa japonica (Japanese rice): OsC3H40, OsC3H49

References
* Xu D and Friesen JD. Splicing factor slt11p and its involvement in formation of U2/U6 helix II in activation of the yeast spliceosome. Mol Cell Biol 21:1011-23 (2001) doi:10.1128/MCB.21.4.1011-1023.2001
* Montaville P et al. Nuclear translocation of the calcium-binding protein ALG-2 induced by the RNA-binding protein RBM22. Biochim Biophys Acta 1763:1335-43 (2006) doi:10.1016/j.bbamcr.2006.09.003
